MNXR157880: reaction in the MetaNetX namespace

Reaction: Sn-glycerol-3-phosphate (MNXM1094126) + ADP (MNXM40333) = ATP (MNXM3) + glycerol (MNXM89612)
Not balanced or not checked.
Compounds:
- Sn-glycerol-3-phosphate (MNXM1094126; biggM:sng3p)
- ADP (MNXM40333; chebi:456216), C10H12N5O10P2, charge -3, SMILES NC1=NC=NC2=C1N=CN2[C@@H]1O[C@H](COP(=O)([O-])OP(=O)([O-])[O-])[C@@H](O)[C@H]1O
- ATP (MNXM3; chebi:30616), C10H12N5O13P3, charge -4, SMILES NC1=NC=NC2=C1N=CN2[C@@H]1O[C@H](COP(=O)([O-])OP(=O)([O-])OP(=O)([O-])[O-])[C@@H](O)[C@H]1O
- glycerol (MNXM89612; chebi:17754), C3H8O3, charge 0, SMILES OCC(O)CO

The same reaction in each source database:
- BiGG GLYP: ADP C10H12N5O10P2 + Sn-glycerol-3-phosphate = ATP C10H12N5O13P3 + Glycerol + H+
